Pathway figure: Comparative metabolomics profiling of engineered Saccharomyces cerevisiae lead to a strategy that improving Beta-carotene production by acetate supplementation
Paper: Comparative metabolomics profiling of engineered Saccharomyces cerevisiae lead to a strategy that improving β-carotene production by acetate supplementation. Xiao Bu, et al. PLoS One. 2017;12(11):e0188385. PMC5697841, F1
Automatic matches of the figure's words to Homo sapiens gene names (unchecked): HMGB1

Caption: The dashed lines indicate multiple step reactions. HMG1: HMG-CoA reductase, ERG9: squalene synthase. Carotenoids pathway: CrtE: GGPP synthase, BTS1: S. cerevisiae GGPP synthase, CrtYB: Lycopene cyclase, CrtI: Phytoene desaturase. IPP: isopentenyl pyrophosphate; DMAP: dimethylallyl pyrophosphate; GPP: geranyl pyrophosphate; FPP: farnesyl pyrophosphate; GGPP: geranylgeranyl pyrophosphate.
